OGT: pathway-derived functional interactions
Reactome functional interaction network. Organism: Homo sapiens.

OGT acts on [catalysis, same reaction] RIPK3.
OGT acts on [catalysis] H4C1.
OGT is acted on by [activation] CASP8, CFLAR, FADD, FAS, FASLG, RIPK1, TNFRSF10A, TNFRSF10B, TNFSF10, TRADD, TRAF2.
OGT is acted on by [expression control] TAF1.
OGT is functionally linked, without direction, to [same complex, shared input] BAP1, HCFC1, KANSL1, KANSL2, KANSL3, KAT8, MCRS1, PHF20, PHF20L1, WDR5.
OGT is functionally linked, without direction, to [same complex] ASXL1, ASXL2, FOXK1, FOXK2, YY1.
OGT is functionally linked, without direction, to [same reaction] BIRC2, BIRC3, STUB1.